# COL1A1 mutation
KEGG variant 1277v1, Homo sapiens
Type: Loss of function
Gene: COL1A1  collagen alpha-1(I) chain preproprotein

Variations
* mutations; OmimVar: 120150

Networks
* Cytoskeleton in muscle cells (nt06539)
* Integrin signaling (nt06548)

Diseases
* Osteogenesis imperfecta (H00506)
* Infantile cortical hyperostosis (H00613)
* Osteoporosis (H01593)
* Ehlers-Danlos syndrome arthrochalasia type (H02243)
* Combined osteogenesis imperfecta and Ehlers-Danlos syndrome (H02724)

References
* Ben Amor IM et al. Genotype-phenotype correlations in autosomal dominant osteogenesis imperfecta. J Osteoporos 2011:540178 (2011) doi:10.4061/2011/540178
* Lu Y et al. Molecular mechanisms and clinical manifestations of rare genetic disorders associated with type I collagen. Intractable Rare Dis Res 8:98-107 (2019) doi:10.5582/irdr.2019.01064
* Malfait F et al. Helical mutations in type I collagen that affect the processing of the amino-propeptide result in an Osteogenesis Imperfecta/Ehlers-Danlos Syndrome  overlap syndrome. Orphanet J Rare Dis 8:78 (2013) doi:10.1186/1750-1172-8-78
